Type: protein
Organism: Homo sapiens

Curated causal relations that act on it:
- AHSA1 (Activator of 90 kDa heat shock protein ATPase homolog 1) up-regulates the activity of [this protein] by binding.
  Evidence (PMID 16696853; Homo sapiens): The N-terminal region of Aha1 interacts with the central domain of Hsp90 and stimulates Hsp90 ATPase activity
- PTGES3 (Prostaglandin E synthase 3) up-regulates the activity of [this protein] by binding.
  Evidence (PMID 9817749; in vitro): The mutant Hsp90 proteins tested are defective in the binding and ATP hydrolysis-dependent cycling of the co-chaperone p23, which is thought to regulate the binding and release of substrate polypeptide from Hsp90.
- TOMM70 (Mitochondrial import receptor subunit TOM70) up-regulates the activity of [this protein] by binding.
  Evidence (PMID 12526792; Chlorocebus aethiops): The Tom70 receptor is a membrane-localized cochaperone that integrates the Hsp70/Hsp90 chaperones with mitochondrial preprotein targeting and translocation. In mammals, preprotein in the cytosol is associated with both Hsp90 and Hsp70 in a multichaperone complex, and docking of Hsp90 and/or Hsp70 onto Tom70 is essential for preprotein targeting.
- FNIP1 (Folliculin-interacting protein 1) down-regulates the activity of [this protein] by binding.
  Evidence (PMID 27353360; Homo sapiens, HEK-293 cell): FNIP1 and FNIP2 facilitate FLCN binding to Hsp90 chaperone. Our results suggest that FNIP1 is a potent inhibitor of Hsp90 ATPase activity, as 200 nM of FNIP1 inhibits Hsp90 ATPase activity by 50-fold. FNIP2 also has shown inhibitory activity towards Hsp90; however, it required 1.6 μM of FNIP2 to inhibit the ATPase activity by eightfold. Although we use the term 'inhibition' here, FNIPs seem only to be slowing the chaperone cycle.
- FNIP2 (Folliculin-interacting protein 2) down-regulates the activity of [this protein] by binding.
  Evidence (PMID 27353360; Homo sapiens, HEK-293 cell): FNIP1 and FNIP2 facilitate FLCN binding to Hsp90 chaperone. Our results suggest that FNIP1 is a potent inhibitor of Hsp90 ATPase activity, as 200 nM of FNIP1 inhibits Hsp90 ATPase activity by 50-fold. FNIP2 also has shown inhibitory activity towards Hsp90; however, it required 1.6 μM of FNIP2 to inhibit the ATPase activity by eightfold. Although we use the term 'inhibition' here, FNIPs seem only to be slowing the chaperone cycle.
- STIP1 (Stress-induced-phosphoprotein 1) down-regulates the activity of [this protein] by binding.
  Evidence (PMID 27353360; Homo sapiens, HEK-293 cell): Hsp90 chaperone cycle is tightly regulated by another group of proteins referred to as 'co-chaperones'. Their stability does not depend on Hsp90 function but they interact with distinct Hsp90 conformational states, providing directionality to the Hsp90 cycle. Furthermore, certain co-chaperones, such as HOP and Cdc37p50 inhibit the Hsp90 chaperone cycle, assisting in delivery of distinct sets of client proteins (steroid hormone receptors and kinases, respectively) to the Hsp90 chaperone machine.
- luminespib (chemical) down-regulates [this protein] by chemical inhibition.
  Evidence (Other; Homo sapiens; Selleck)
- PRKCG (Protein kinase C gamma type) down-regulates [this protein] by phosphorylation at Thr425 (KKCLELFtELAEDKE), Thr603 (PCCIVTStYGWTANM), Thr115 (GTIAKSGtKAFMEAL).
  Evidence (PMID 24117238; Homo sapiens): Threonine residue set, thr(115)/thr(425)/thr(603), of hsp90_ is specifically phosphorylated by pkc_, and, more interestingly, this threonine residue set serves as a 'phosphorylation switch' for hsp90_ binding or release of pkc_. Moreover, phosphorylation of hsp90_ by pkc_ decreases the binding affinity of hsp90_ towards atp and co-chaperones such as cdc37 (cell-division cycle 37), thereby decreasing its chaperone activity.
  Evidence (PMID 24117238; Homo sapiens): Threonine residue set, thr(115)/thr(425)/thr(603), of hsp90_ is specifically phosphorylated by pkc_phosphorylation of hsp90_ by pkc_ decreases the binding affinity of hsp90_ towards atp and co-chaperones such as cdc37 (cell-division cycle 37), thereby decreasing its chaperone activity.
- HECTD1 (E3 ubiquitin-protein ligase HECTD1) down-regulates the quantity of [this protein] by ubiquitination.
  Evidence (PMID 22431752; Homo sapiens, HEK-293 cell): We demonstrate that Hectd1 is a functional ubiquitin ligase and that one of its substrates is Hsp90, a chaperone protein with both intra- and extracellular clients. Identification of Hsp90 in both proteomic screens suggested that members of the Hsp90 superfamily may be substrates of Hectd1. Myc-Hectd1ANK and HA-Hsp90αbd (the fragment identified in the yeast two-hybrid screen) bind in an in vitro binding assay (Fig. 3 D) and when coexpressed in HEK293T cells. Hectd1 is required for K63-linked Ubn of Hsp90. Together, these results demonstrate that Hectd1-dependent Ubn of Hsp90 targets it away from the membrane and the secretory pathway.
- CSNK2A1 (Casein kinase II subunit alpha) acts, with unknown effect, on [this protein] by phosphorylation at Ser263 (PEIEDVGsDEEEEKK), Ser231 (KERDKEVsDDEAEEK).
  Evidence (PMID 2492519; Homo sapiens, HeLa cell): Both hsp 90 proteins are phosphorylated at two homologous sites. For the alpha protein, these sites correspond to serine 231 and serine 263.   Dephosphorylated hsp 90 is phosphorylated at both sites by casein kinase II from HeLa cells, calf thymus, or rabbit reticulocytes; no other hsp 90 residues were phosphorylated by casein kinase II in vitro.
- PRKACA (cAMP-dependent protein kinase catalytic subunit alpha) acts, with unknown effect, on [this protein] by phosphorylation at Thr90 (NKQDRTLtIVDTGIG).
  Evidence (PMID 21919888; Homo sapiens): Thr90 phosphorylation of hsp90_ by protein kinase a regulates its chaperone machinery
- PRKDC (DNA-dependent protein kinase catalytic subunit) acts, with unknown effect, on [this protein] by phosphorylation at Thr7 (tQDQPMEE), Thr5 (tQTQDQPM).
  Evidence (PMID 2507541; Homo sapiens, HeLa cell): Here we show that the dsDNA-activated protein kinase from human HeLa cells phosphorylates 2 threonine residues in the sequence PEETQTQDQPME at the amino terminus of human hsp90 alpha.

Regulated entity: HSP90AA1
Identifier: P07900
Protein name: Heat shock protein HSP 90-alpha